MNXR171681: reaction in the MetaNetX namespace

Reaction: [protein]-disulfide (MNXM1090169) + [DsbB protein]-dithiol (MNXM1091181) = [protein]-dithiol (MNXM1090170) + [DsbD protein]-disulfide (MNXM1091184)
Not balanced or not checked.
Compounds:
- [protein]-disulfide (MNXM1090169; rheaG:10593)
- [DsbB protein]-dithiol (MNXM1091181; rheaG:15886)
- [protein]-dithiol (MNXM1090170; rheaG:10594)
- [DsbD protein]-disulfide (MNXM1091184; rheaG:15889)

The same reaction in each source database:
- Rhea 61600: [DsbD protein]-disulfide + [protein]-dithiol = [DsbB protein]-dithiol + [protein]-disulfide
